Ligand: darifenacin
Type: synthetic organic, approved drug

Targets:
M1 receptor [CHRM1] (antagonist; pKi 8.9-9.1; human; PMID 11303071, 20590605, 9671109)
M2 receptor [CHRM2] (antagonist, inverse agonist; pKi 7.2-7.3; human; PMID 11303071, 20590605, 9671109)
M3 receptor [CHRM3] (antagonist, non-selective; pKi 8.9-9.1; human; PMID 11303071, 20590605, 9671109)
M4 receptor [CHRM4] (antagonist, non-selective; pKi 7.3-8.1; human; PMID 11303071, 20590605, 9671109)
M5 receptor [CHRM5] (antagonist, non-selective; pKi 7.9-8.6; human; PMID 11303071, 20590605, 9671109)